Type II B antigen (cpd21541) in ModelSEED biochemistry

KEGG G00052

Formed in:
- GDP-L-fucose + nLc5Cer <=> GDP + Type II B antigen (rxn31294, EC 2.4.1.-)
- UDP-galactose + IV2Fuc-nLc4Cer <=> UDP + Type II B antigen (rxn39591)